MNXR206548: reaction in the MetaNetX namespace

Reaction: 7,8-epoxy-8alpha-hydroperoxytocopherone + H2O = 5,6-epoxy-alpha-tocopheryl quinone + H2O2
Mass and charge balanced.
Compounds:
- 7,8-epoxy-8alpha-hydroperoxytocopherone (MNXM1560407; vmhM:CE5837), C29H50O5, charge 0, SMILES CC1=C2CCC(C)(CCCC(C)CCCC(C)CCCC(C)C)OC2(OO)C2(C)OC2(C)C1=O
- H2O (WATER; mnx:WATER), H2O, charge 0, SMILES [H]O[H]
- 5,6-epoxy-alpha-tocopheryl quinone (MNXM1560408; vmhM:CE5838), C29H50O4, charge 0, SMILES CC1=C(CCC(C)(O)CCCC(C)CCCC(C)CCCC(C)C)C(=O)C2(C)OC2(C)C1=O
- H2O2 (MNXM732620; chebi:16240), H2O2, charge 0, SMILES [H]OO[H]

The same reaction in each source database:
- VMH RE2375C: Water + 7,8-epoxy-8alpha-hydroperoxytocopherone => Hydrogen peroxide + 5,6-epoxy-alpha-tocopheryl quinone
